Purine metabolism (IMP biosynthesis) in Acetobacter fabarum
Subsystem of Ankrah2021 - Genome scale metabolic model of Drosophila gut microbe Acetobacter fabarum (BioModels MODEL2002040002), a genome-scale metabolic model of Acetobacter fabarum. It holds 6 reactions and 6 genes.

1. Phosphoribosylaminoimidazole carboxylase (AIRC2), EC 6.3.4.18
   5-amino-1-(5-phospho-D-ribosyl)imidazole + ATP + Bicarbonate → 5-phosphoribosyl-5-carboxyaminoimidazole + ADP + H+ + Phosphate  (cytoplasm)
   Genes: (HK20_00670 and fig) or 1670660.4.peg.1640

2. Phosphoribosylaminoimidazole carboxylase (mutase rxn) (AIRC3), EC 5.4.99.18
   5-phosphoribosyl-5-carboxyaminoimidazole ⇌ 5-amino-1-(5-phospho-D-ribosyl)imidazole-4-carboxylate  (cytoplasm)
   Genes: (HK20_00670 and fig) or 1670660.4.peg.1640

3. Phosphoribosylaminoimidazolesuccinocarboxamide synthase (PRASCSi), EC 6.3.2.6
   5-amino-1-(5-phospho-D-ribosyl)imidazole-4-carboxylate + L-Aspartate + ATP → (S)-2-[5-Amino-1-(5-phospho-D-ribosyl)imidazole-4-carboxamido]succinate + ADP + H+ + Phosphate  (cytoplasm)
   Genes: HK20_01505

4. Adenylosuccinate lyase (ADSL2r), EC 4.3.2.2
   (S)-2-[5-Amino-1-(5-phospho-D-ribosyl)imidazole-4-carboxamido]succinate ⇌ 5-Amino-1-(5-Phospho-D-ribosyl)imidazole-4-carboxamide + Fumarate  (cytoplasm)
   Genes: HK20_01510

5. Phosphoribosylaminoimidazolecarboxamide formyltransferase (AICART), EC 2.1.2.3
   10-Formyltetrahydrofolate + 5-Amino-1-(5-Phospho-D-ribosyl)imidazole-4-carboxamide ⇌ 5-Formamido-1-(5-phospho-D-ribosyl)imidazole-4-carboxamide + 5,6,7,8-Tetrahydrofolate  (cytoplasm)
   Genes: HK20_03300

6. IMP cyclohydrolase (IMPC), EC 3.5.4.10
   5-Formamido-1-(5-phospho-D-ribosyl)imidazole-4-carboxamide ⇌ H2O + IMP  (cytoplasm)
   Genes: HK20_03300